MNXR186765: reaction in the MetaNetX namespace

Reaction: CD-S-SP-Complex + L-cysteine = L-alanine
Not balanced or not checked.

The same reaction in each source database:
- ModelSEED rxn46250: L-Cysteine + CD-S-SP-Complex = L-Alanine
